Target: MS4A4A
Organism: Homo sapiens
Identifier: Q96JQ5
Protein name: Membrane-spanning 4-domains subfamily A member 4A

Regulation collected from pathway and interaction resources:
1. NRG1 (Pro-neuregulin-1, membrane-bound isoform) acts on MS4A4A [CellTalkDB, HuRI; PMID 32103204]
2. Binding partners, no direction known: RPRM [HuRI, IntAct; PMID 32296183]

Intercellular roles and location: intracellular, receptor, transmembrane